Tricarboxylic acid cycle in Hahella chejuensis (strain KCTC 2396)

Class: Carbohydrate metabolism

Sub-pathway: oxaloacetate from (S)-malate (quinone route)
Step 1 of 1: Probable malate:quinone oxidoreductase, gene mqo (HCH_04006), UniProt Q2SF51, EC 1.1.5.4
  (S)-malate + a quinone = a quinol + oxaloacetate [RHEA:46012]
  Cofactors: FAD
  Evidence for the pathway: by sequence model

Sub-pathway: succinate from succinyl-CoA (ligase route)
Step 1 of 1: Succinate--CoA ligase [ADP-forming] subunit beta, gene sucC (HCH_04741), UniProt Q2SD35, EC 6.2.1.5
  succinyl-CoA + ADP + phosphate => succinate + ATP + CoA [RHEA:17661]
  succinyl-CoA + GDP + phosphate => GTP + succinate + CoA [RHEA:22120]
  Cofactors: Mg(2+)
  Evidence for the pathway: by sequence model
